A compound

[Properties]
  Formula: C27H40O4
  Exact mass: 428.2927
  Mol weight: 428.60

This compound is 12-epi-Scalaradial.
KEGG compound C19900

[Cross-references]
  PubChem: 135626366
  KNApSAcK: C00049768
